# Chromogranin-A (gene CHGA, UniProt P10645, HMDBP07615, locus 14q32); also called AL-11, CgA, EA-92, ER-37, ES-43, GR-44, GV-19, LF-19, Pancreastatin, Pituitary secretory protein I, SP-I, SS-18, Vasostatin I, Vasostatin II, Vasostatin-1, Vasostatin-2, WA-8, WE-14

Organism: Homo sapiens
Location: Secreted
General function: Involved in regulation of blood pressure
Specific function: Pancreastatin strongly inhibits glucose induced insulin release from the pancreas
Domains: Granin (PF01271)

## Associated metabolites
Calcium; Pancreastatin

## References
PMID 14702039, PMID 15489334, PMID 12508121, PMID 19838169, PMID 16807684, PMID 14997482, PMID 2445752, PMID 3403545, PMID 8120054, PMID 3704195, PMID 2165909, PMID 2830133, PMID 1577173, PMID 12442257, PMID 9852066, PMID 14759560, PMID 14740315